Text mining of the figure suggests these Homo sapiens genes: FAH, APP, TH, SP1

Caption: KEGG enrichment analysis of the hub genes. A. CCNB1, CDK1, and RRM2 are enriched in the p53 signaling pathway (Cyclin B represents CCNB1, Cdc2 represents CDK1, and p53R2 represents RRM2). B. CCNB1, CDK1, and BUB1B enriched in the cell cycle (BubR1 represents BUB1B, and CycB represents CCNB1).
Paper: Screening Hub Genes as Prognostic Biomarkers of Hepatocellular Carcinoma by Bioinformatics Analysis. Zengyuan Zhou, et al. Cell Transplant. 2019 Dec;28(1 Suppl):76S-86S. PMC7016461, Figure 5
Pathway figure: KEGG enrichment analysis of the hub genes
